Type: synthetic organic

Targets:
1. OX1 receptor [Hcrtr1] (antagonist; pKi 6.8; rat; PMID 25583879)
2. OX1 receptor [HCRTR1] (antagonist; pKi 7.4; human; PMID 19751316)
3. OX1 receptor [HCRTR1] (antagonist; pKB 8.1; human; PMID 19751316)
4. OX1 receptor [HCRTR1] (antagonist, selective; pKi 7.2-7.9; human; 40–150-fold selective pro-OX1; PMID 14691055, 11459658, 19542319, 31860301, 25583879)
5. OX2 receptor [HCRTR2] (antagonist; pKi 5.2; human; PMID 19751316)
6. OX2 receptor [HCRTR2] (antagonist, selective; pKi 5.2-6.3; human; PMID 11459658, 19542319, 23692283, 25583879)
7. OX2 receptor [HCRTR2] (antagonist; pKB 6.3; human; PMID 19542319)

Ligand: SB-334867